cacospongionolide B
Homo sapiens, Comparative Toxicogenomics Database, MeSH C098384

Interactions in context:
- cacospongionolide B inhibits the reaction [Zymosan results in increased expression of TNF protein] (PMID 12721113)
